zeatin reductase
Rhea reaction RHEA:12757

Enzyme classification: EC 1.3.1.69, zeatin reductase
Equation: dihydrozeatin + NADP(+) = zeatin + NADPH + H(+)
Left side:
- dihydrozeatin: CHEBI:17874; formula C10H15N5O, charge 0; SMILES C[C@@H](CO)CCNc1ncnc2nc[nH]c12
- NADP(+) [NADP(3−)]: CHEBI:58349; formula C21H25N7O17P3, charge -3; SMILES NC(=O)c1ccc[n+]([C@@H]2O[C@H](COP(=O)([O-])OP(=O)([O-])OC[C@H]3O[C@@H](n4cnc5c(N)ncnc54)[C@H](OP(=O)([O-])[O-])[C@@H]3O)[C@@H](O)[C@H]2O)c1
Right side:
- zeatin: CHEBI:15333; formula C10H13N5O, charge 0; SMILES CC(=CCNc1ncnc2[nH]cnc12)CO
- NADPH [NADPH(4−)]: CHEBI:57783; formula C21H26N7O17P3, charge -4; SMILES NC(=O)C1=CN([C@@H]2O[C@H](COP(=O)([O-])OP(=O)([O-])OC[C@H]3O[C@@H](n4cnc5c(N)ncnc54)[C@H](OP(=O)([O-])[O-])[C@@H]3O)[C@@H](O)[C@H]2O)C=CC1
- H(+) [hydron]: CHEBI:15378; formula H, charge 1; SMILES [H+]
Reaction SMILES (left to right): C[C@@H](CO)CCNC1=C2\NC=N\C2=N/C=N\1.NC(=O)C1=CC=C[N+]([C@@H]2O[C@H](COP(=O)([O-])OP(=O)([O-])OC[C@H]3O[C@@H](N4C=NC5=C4N=CN=C5N)[C@H](OP(=O)([O-])[O-])[C@@H]3O)[C@@H](O)[C@H]2O)=C1>>[H]C(CNC1=C2N=CNC2=NC=N1)=C(C)CO.NC(=O)C1=CN([C@@H]2O[C@H](COP(=O)([O-])OP(=O)([O-])OC[C@H]3O[C@@H](N4C=NC5=C4N=CN=C5N)[C@H](OP(=O)([O-])[O-])[C@@H]3O)[C@@H](O)[C@H]2O)C=CC1.[H+]
Status: approved, chemically balanced.
Gene Ontology function: GO:0050472 zeatin reductase activity
Cross-references: MetaCyc ZEATIN-REDUCTASE-RXN; KEGG R05702

Literature: PMID:16666974
